Salicylic Acid Action Pathway
Source: PathBank, through Pathway Commons. Organism: Homo sapiens.
Genes (29): AKR1C3, ALOX12, ALOX12B, ALOX15, ALOX15B, ALOX5, CBR1, CYP2B6, CYP2C8, CYP2E1, CYP2J2, CYP2U1, CYP4A11, CYP4F2, CYP4F3, CYP4F8, EPHX2, GGT1, GPX1, LTA4H, LTC4S, PLA2G4B, PRXL2B, PTGDS, PTGES, PTGIS, PTGS1, PTGS2, TBXAS1
Small molecules (65): (5Z,11Z,14Z)-8,9-dihydroxyicosatrienoic acid; (5Z,8Z,11Z)-14,15-dihydroxyicosatrienoic acid; (5Z,8Z,14Z)-11,12-dihydroxyicosatrienoic acid; 1-myristoyl-sn-glycero-3-phosphocholine; 11,12,15-THETA; 11,12-EET; 11,14,15-trihydroxy-(5Z,8Z,12E)-icosatrienoic acid; 11-dehydro-thromboxane B2; 11-epi-prostaglandin F2alpha; 11H-14,15-EETA; 12(R)-HETE; 12(R)-HPETE; 12(S)-HETE; 12(S)-HPETE; 12-dehydro-leukotriene B4; 12-oxo-ETE; 13,14-dihydro-Delta(12)-prostaglandin J2; 14,15-EET; 15(S)-HETE; 15(S)-HPETE; 15-deoxy-Delta(12,14)-prostaglandin J2; 15H-11,12-EETA; 16(R)-HETE; 19(S)-HETE; 2,3-dinor-8-epi-prostaglandin F1alpha; 2,3-dinor-8-epi-prostaglandin F2alpha; 20-HETE; 20-hydroxy-20-oxoleukotriene B4; 20-hydroxy-leukotriene B4; 5(S)-HETE; 5,6-DHET; 5,6-EET; 5,6-Ep-15S-HETE; 5-HPETE; 5-oxo-ETE; 6-oxoprostaglandin E1; 6-oxoprostaglandin F1alpha; 8(S)-HETE; 8(S)-HPETE; 8,9-EET; 8beta-prostane; L-glutamic acid; Lecithin; PC(14:0/20:4(5Z,8Z,11Z,14Z)); arachidonic acid; dioxygen; glutathione; glutathione disulfide; leukotriene A4; leukotriene B4; leukotriene C4; leukotriene D4; prostaglandin A2; prostaglandin B2; prostaglandin C2; prostaglandin D2; prostaglandin E2; prostaglandin F2alpha; prostaglandin G2; prostaglandin H2; prostaglandin I2; prostaglandin J2; thromboxane A2; thromboxane B2; water
The pairs below are inferred automatically from reactions and complexes. Any citations are for those, not for the pair itself.

Binary relations derived from the pathway's reactions:
ALOX15 catalyses a step that precedes the step catalysed by GPX1 [PMID 1662607, 2217179, 2318885, 2377602, 2501828, 6816802 and 6 more].
ALOX5 catalyses a step that precedes the step catalysed by GPX1 [PMID 3006030, 3118366, 3164719, 6816802, 8428933, 10549853 and 3 more]; LTA4H [PMID 1897988, 2995393, 3006030, 3118366, 3164719, 6322165 and 13 more].
PLA2G4B catalyses a step that precedes the step catalysed by ALOX12, ALOX15, ALOX15B, ALOX5.
PTGDS catalyses a step that precedes the step catalysed by AKR1C3 [PMID 8093029].
PTGS1 catalyses a step that precedes the step catalysed by PTGES [PMID 1907252, 10922363, 11847219, 14511332]; PTGIS [PMID 1380156, 1907252, 2120373, 2491846, 4514999, 7947975 and 4 more]; PTGS2 [PMID 1380156, 4514999, 4521806, 4776443, 7947975, 9139685 and 9 more]; TBXAS1 [PMID 945611, 1380156, 1907252, 4514999, 7925341, 7947975 and 4 more].
PTGS2 catalyses a step that precedes the step catalysed by PTGES [PMID 1907252, 10922363, 11847219, 14511332, 16373578]; PTGIS [PMID 1380156, 1907252, 2120373, 2491846, 4514999, 7947975 and 5 more]; PTGS1 [PMID 1380156, 4514999, 4521806, 4776443, 7947975, 9139685]; TBXAS1 [PMID 945611, 1380156, 4514999, 7925341, 7947975, 9139685 and 4 more].
5-HPETE is consumed under control of ALOX5, GPX1.
Each of Lecithin, PC(14:0/20:4(5Z,8Z,11Z,14Z)), 1-myristoyl-sn-glycero-3-phosphocholine is consumed under control of PLA2G4B.
11,12-EET is consumed under control of EPHX2.
dioxygen is consumed under control of CYP2U1, CYP4A11, CYP4F8.
prostaglandin E2 is consumed under control of CBR1 [PMID 7005231, 18493841].
prostaglandin H2 is consumed under control of PRXL2B [PMID 18006499, 20950588]; PTGDS [PMID 20667974]; PTGES [PMID 10922363, 12835322, 18682561]; PTGIS [PMID 15115769, 17641676]; TBXAS1 [PMID 7925341, 11297515, 11465543, 18264100].
prostaglandin D2 is consumed under control of AKR1C3 [PMID 3862115, 15047184, 19010312, 19997560, 20036328].
15(S)-HPETE is consumed under control of CYP2C8; GPX1 [PMID 2501828].
leukotriene B4 is consumed under control of CYP4F2 [PMID 9539102, 9799565].
leukotriene A4 is consumed under control of LTA4H [PMID 2995393, 6490615]; LTC4S [PMID 7937884, 8052639].
arachidonic acid is consumed under control of ALOX12B [PMID 30258081]; ALOX12 [PMID 17027136]; ALOX15B, CYP2E1, CYP2J2, CYP2U1, CYP4F8, PLA2G4B; ALOX15 [PMID 8305483, 23872364]; ALOX5 [PMID 18295198, 18951527, 30258081]; CYP2B6, CYP2C8 [PMID 12675279]; CYP4A11, CYP4F3 [PMID 30259074]; PTGS1 [PMID 9266823, 10718109, 12538810, 12545150, 16141368, 20933508]; PTGS2 [PMID 8621535, 9266823, 10718109, 12538810, 18297109, 21857970 and 1 more].
glutathione is consumed under control of GPX1 [PMID 10833429, 10919671, 12398934, 12829378, 23152058, 25047527]; LTC4S.
leukotriene C4 is consumed under control of GGT1 [PMID 6122208, 21447318].
prostaglandin G2 is consumed under control of PTGS1, PTGS2 [PMID 1380156, 4514999, 7947975, 9139685].
Each of 11H-14,15-EETA, 15H-11,12-EETA is consumed under control of CYP2C8.
Each of 14,15-EET, 5,6-EET, 8,9-EET is consumed under control of EPHX2 [PMID 12468260, 15096040].
5-HPETE is used to produce 5(S)-HETE, glutathione disulfide, leukotriene A4.
Each of Lecithin, PC(14:0/20:4(5Z,8Z,11Z,14Z)) is used to produce 1-myristoyl-sn-glycero-3-phosphocholine, arachidonic acid.
11,12-EET is used to produce (5Z,8Z,14Z)-11,12-dihydroxyicosatrienoic acid.
dioxygen is used to produce 20-HETE, water.
prostaglandin E2 is used to produce prostaglandin F2alpha [PMID 7005231, 18493841]; prostaglandin A2 [PMID 2717650, 5903721].
prostaglandin I2 is used to produce 6-oxoprostaglandin F1alpha [PMID 15115769].
prostaglandin H2 is used to produce prostaglandin E2 [PMID 10922363, 12835322, 18682561]; prostaglandin I2 [PMID 15115769, 17641676]; prostaglandin F2alpha [PMID 10622721, 14979715, 16475787, 18006499, 20950588]; prostaglandin D2 [PMID 11672424, 12627223, 20667974]; thromboxane A2 [PMID 7925341, 11465543].
prostaglandin D2 is used to produce prostaglandin J2 [PMID 11907120]; 11-epi-prostaglandin F2alpha [PMID 3862115, 15047184].
12(S)-HPETE is used to produce 12(S)-HETE [PMID 6816802, 8428933, 11115402]; 12-oxo-ETE.
thromboxane A2 is used to produce thromboxane B2 [PMID 1059088, 11297515].
15(S)-HPETE is used to produce 15(S)-HETE [PMID 2501828]; 11H-14,15-EETA, 15H-11,12-EETA, 5,6-Ep-15S-HETE, glutathione disulfide.
20-hydroxy-leukotriene B4 is used to produce 20-hydroxy-20-oxoleukotriene B4.
leukotriene B4 is used to produce 20-hydroxy-leukotriene B4 [PMID 9539102, 9799565]; 12-dehydro-leukotriene B4 [PMID 8394361, 8576264, 9461497].
leukotriene A4 is used to produce leukotriene B4 [PMID 2995393, 6490615]; leukotriene C4 [PMID 7937884, 8052639].
arachidonic acid is used to produce 11,12-EET, 12(R)-HPETE, 12(S)-HPETE, 14,15-EET, 15(S)-HPETE, 16(R)-HETE, 19(S)-HETE, 20-HETE, 5,6-EET, 5-HPETE, 8(S)-HPETE, 8,9-EET, 8beta-prostane, Lecithin, PC(14:0/20:4(5Z,8Z,11Z,14Z)), prostaglandin G2, water.
glutathione is used to produce 15(S)-HETE, 5(S)-HETE, glutathione disulfide, leukotriene C4.
leukotriene C4 is used to produce L-glutamic acid; leukotriene D4 [PMID 6122208, 21447318].
prostaglandin J2 is used to produce 13,14-dihydro-Delta(12)-prostaglandin J2 [PMID 11907120].
prostaglandin C2 is used to produce prostaglandin B2 [PMID 234423, 11301410].
prostaglandin G2 is used to produce prostaglandin H2 [PMID 1380156, 4514999, 7947975, 9139685].
prostaglandin A2 is used to produce prostaglandin C2 [PMID 234423, 11301410].
13,14-dihydro-Delta(12)-prostaglandin J2 is used to produce 15-deoxy-Delta(12,14)-prostaglandin J2 [PMID 11907120].
6-oxoprostaglandin F1alpha is used to produce 6-oxoprostaglandin E1.
5(S)-HETE is used to produce 5-oxo-ETE [PMID 1326548].
thromboxane B2 is used to produce 11-dehydro-thromboxane B2 [PMID 3461463, 3823488, 8200461].
8beta-prostane is used to produce 2,3-dinor-8-epi-prostaglandin F1alpha, 2,3-dinor-8-epi-prostaglandin F2alpha.
11H-14,15-EETA is used to produce 11,14,15-trihydroxy-(5Z,8Z,12E)-icosatrienoic acid.
12(R)-HPETE is used to produce 12(R)-HETE [PMID 6816802, 8428933, 11115402].
14,15-EET is used to produce (5Z,8Z,11Z)-14,15-dihydroxyicosatrienoic acid [PMID 12468260, 15096040].
15H-11,12-EETA is used to produce 11,12,15-THETA.
5,6-EET is used to produce 5,6-DHET [PMID 12468260, 15096040].
8(S)-HPETE is used to produce 8(S)-HETE.
8,9-EET is used to produce (5Z,11Z,14Z)-8,9-dihydroxyicosatrienoic acid [PMID 12468260, 15096040].
5,6-Ep-15S-HETE is used to produce leukotriene A4.
1-myristoyl-sn-glycero-3-phosphocholine is used to produce Lecithin, PC(14:0/20:4(5Z,8Z,11Z,14Z)).
AKR1C3 controls production of 11-epi-prostaglandin F2alpha [PMID 3862115, 15047184].
ALOX12 controls production of 12(S)-HPETE [PMID 2217179, 2318885, 2377602, 8334154].
ALOX12B controls production of 12(R)-HPETE [PMID 9618483].
ALOX15 controls production of 15(S)-HPETE [PMID 1662607, 8334154, 11839751, 17662651, 18570379].
ALOX15B controls production of 8(S)-HPETE.
ALOX5 controls production of 5-HPETE; leukotriene A4 [PMID 3006030, 3118366, 3164719].
CBR1 controls production of prostaglandin F2alpha [PMID 7005231, 18493841].
CYP2B6 controls production of 11,12-EET [PMID 8651708]; 14,15-EET, 5,6-EET, 8,9-EET [PMID 8631948, 8651708, 8913342, 11451964].
CYP2C8 controls production of 11,12,15-THETA, 11,14,15-trihydroxy-(5Z,8Z,12E)-icosatrienoic acid, 11H-14,15-EETA, 15H-11,12-EETA, 16(R)-HETE.
Each of CYP2E1, CYP2J2 controls production of 19(S)-HETE.
CYP2U1 controls production of 19(S)-HETE, water; 20-HETE [PMID 9618440, 12432928, 14660610, 15258110, 15611369].
CYP4A11 controls production of water; 20-HETE [PMID 9618440, 12432928, 14660610, 15258110, 15611369, 30259074].
CYP4F2 controls production of 20-hydroxy-leukotriene B4 [PMID 9539102, 9799565].
CYP4F3 controls production of 20-HETE [PMID 30259074].
CYP4F8 controls production of 20-HETE, water.
EPHX2 controls production of (5Z,11Z,14Z)-8,9-dihydroxyicosatrienoic acid, (5Z,8Z,11Z)-14,15-dihydroxyicosatrienoic acid, (5Z,8Z,14Z)-11,12-dihydroxyicosatrienoic acid, 5,6-DHET [PMID 12468260, 15096040].
GGT1 controls production of L-glutamic acid; leukotriene D4 [PMID 6122208, 21447318].
GPX1 controls production of 15(S)-HETE [PMID 2501828]; glutathione disulfide; 5(S)-HETE [PMID 6816802, 8428933, 10549853, 11115402].
LTA4H controls production of leukotriene B4 [PMID 2827578, 2995393, 6490615, 17371808, 20840853].
LTC4S controls production of leukotriene C4 [PMID 7937884, 8052639, 10666225].
PLA2G4B controls production of 1-myristoyl-sn-glycero-3-phosphocholine, Lecithin, PC(14:0/20:4(5Z,8Z,11Z,14Z)), arachidonic acid.
PRXL2B controls production of prostaglandin F2alpha [PMID 18006499, 20950588].
PTGDS controls production of prostaglandin D2 [PMID 20667974].
PTGES controls production of prostaglandin E2 [PMID 10922363, 12835322, 17369862, 18682561, 19428335, 20042640].
PTGIS controls production of prostaglandin I2 [PMID 15115769, 17641676].
Each of PTGS1, PTGS2 controls production of prostaglandin H2 [PMID 1380156, 4514999, 7947975, 9139685]; prostaglandin G2 [PMID 4521806, 4776443].
TBXAS1 controls production of thromboxane A2 [PMID 7925341, 11465543].
Each of 5-HPETE, 15(S)-HPETE, leukotriene A4 reacts with glutathione.
dioxygen reacts with arachidonic acid.
arachidonic acid reacts with 1-myristoyl-sn-glycero-3-phosphocholine.